MNXR207056: reaction in the MetaNetX namespace

Reaction: Tyrosyl-Phenylalanyl-Tyrosine (MNXM1560795) + 2 H2O (WATER) = L-phenylalanine (MNXM741664) + 2 L-tyrosine (MNXM76)
Mass and charge balanced.
Compounds:
- Tyrosyl-Phenylalanyl-Tyrosine (MNXM1560795; vmhM:tyrphetyr), C27H29N3O6, charge 0, SMILES NC(CC1=CC=C(O)C=C1)C(O)=NC(CC1=CC=CC=C1)C(O)=NC(CC1=CC=C(O)C=C1)C(=O)O
- H2O (WATER; mnx:WATER), H2O, charge 0, SMILES [H]O[H]
- L-phenylalanine (MNXM741664; chebi:58095), C9H11NO2, charge 0, SMILES [NH3+][C@@H](CC1=CC=CC=C1)C(=O)[O-]
- L-tyrosine (MNXM76; chebi:58315), C9H11NO3, charge 0, SMILES [NH3+][C@@H](CC1=CC=C(O)C=C1)C(=O)[O-]

The same reaction in each source database:
- VMH TYRPHETYRr: 2 Water + Tyrosyl-Phenylalanyl-Tyrosine => 2 L-tyrosine + L-phenylalanine
